Sigma receptor agonist
KEGG drug group DG01560

## Class
  Neuropsychiatric agent

## Members
  Opipramol  Opipramol (INN)  Opipramol hydrochloride (JAN/USAN)  Igmesine hydrochloride (USAN)  » expand
